kresoxim-methyl
Cricetulus griseus, Comparative Toxicogenomics Database, MeSH C469328

Interactions in context:
- kresoxim-methyl inhibits the reaction [Doxycycline results in increased activity of RORC protein] (PMID 30818834)
